(GlcNAc)2(Man)7(PP-Dol)1 (cpd21696) in ModelSEED biochemistry

KEGG G10596

Formed in:
- Dolichyl phosphate D-mannose + (GlcNAc)2(Man)6(PP-Dol)1 <=> Dolichyl phosphate + (GlcNAc)2(Man)7(PP-Dol)1 (rxn31500)
Consumed in:
- Dolichyl phosphate D-mannose + (GlcNAc)2(Man)7(PP-Dol)1 <=> Dolichyl phosphate + (GlcNAc)2(Man)8(PP-Dol)1 (rxn39676)